# PLA2G2F, phospholipase A2, group IIF (Homo sapiens)

Lipid-related gene in the LIPID MAPS Proteome Database (LMP001797). Gene ID 64600. UniProt Q9BZM2.

Synonyms: -
Map Location: 1p35
EC Number: 3.1.1.4
Catalytic Activity: Phosphatidylcholine + H(2)O = 1- acylglycerophosphocholine + a carboxylate. {ECO
Cofactor: Name=Ca(2+); Xref=ChEBI
Function: PA2 catalyzes the calcium-dependent hydrolysis of the 2- acyl groups in 3-sn-phosphoglycerides. Hydrolyzes phosphatidylglycerol versus phosphatidylcholine with a 15-fold preference.
Similarity: Belongs to the phospholipase A2 family.
Subcellular Location: Secreted .
Tissue Specificity: Expressed at high levels in placenta, testis, thymus and at lower levels in heart, kidney, liver and prostate.
KEGG pathways: Fat digestion and absorption; Pancreatic secretion; Ras signaling pathway; Vascular smooth muscle contraction
GO function: calcium ion binding (IEA); phospholipase A2 activity (NAS)
GO process: glycerophospholipid biosynthetic process (TAS); lipid catabolic process (IEA); phosphatidic acid biosynthetic process (TAS); phosphatidylcholine acyl-chain remodeling (TAS); phosphatidylethanolamine acyl-chain remodeling (TAS); phosphatidylglycerol acyl-chain remodeling (TAS); phosphatidylinositol acyl-chain remodeling (TAS); phosphatidylserine acyl-chain remodeling (TAS); phospholipid metabolic process (TAS); small molecule metabolic process (TAS)
GO component: cytosol (TAS); extracellular region (NAS)
Domains: Phospholipase A2; Phospholipase A2, active site; Phospholipase A2 domain